Class: ligand-gated ion channel

Ligands:
SYM2081 (agonist, full agonist, non-selective; pKi 8.2; rat; PMID 18578478)
[3H]SYM2081 (agonist, full agonist, non-selective; human)
[3H]kainate (agonist, full agonist, non-selective; human)
domoic acid (agonist, non-selective; pKi 8.4; rat; PMID 18578478)
dysiherbaine (agonist, full agonist, non-selective; human)
kainate (agonist, full agonist, non-selective; pKi 7.5; rat; low potency; PMID 18578478)
[3H]UBP310 (antagonist, non-selective; pKd 6.3; human; PMID 20837679)

Target: GluK3
Family: Ionotropic glutamate receptors
Genes: human GRIK3; mouse Grik3; rat Grik3